Reaction: H(+) (MNXM1) + Fe(III)-{di[N-(2,3-dihydroxybenzoyl)-L-seryl]-N-(C-5-[deoxy-beta-D-glucosyl]-2,3-dihydroxybenzoyl)-L-serine} (MNXM747346) = Fe(III)-C-5-deoxy-beta-D-glucosyl-enterobactin (MNXM747344) + H2O (WATER)
Mass and charge balanced.
Compounds:
- H(+) (MNXM1; mnx:PROTON), H, charge 1, SMILES [H+]
- Fe(III)-{di[N-(2,3-dihydroxybenzoyl)-L-seryl]-N-(C-5-[deoxy-beta-D-glucosyl]-2,3-dihydroxybenzoyl)-L-serine} (MNXM747346; chebi:143774), C36H32FeN3O21, charge -4, SMILES O=C1N[C@H](C(=O)[O-])COC(=O)[C@@H]2COC(=O)[C@H](CO)NC(=O)C3=C4O[Fe-3]56(OC7=CC([C@@H]8O[C@H](CO)[C@@H](O)[C@H](O)[C@H]8O)=CC1=C7O5)(OC4=CC=C3)OC1=CC=CC(=C1O6)C(=O)N2
- Fe(III)-C-5-deoxy-beta-D-glucosyl-enterobactin (MNXM747344; chebi:143772), C36H31FeN3O20, charge -3, SMILES O=C1N[C@H]2COC(=O)[C@@H]3COC(=O)[C@H](COC2=O)NC(=O)C2=C4O[Fe-3]56(OC7=CC=CC1=C7O5)(OC1=CC=CC(=C1O6)C(=O)N3)OC4=CC([C@@H]1O[C@H](CO)[C@@H](O)[C@H](O)[C@H]1O)=C2
- H2O (WATER; mnx:WATER), H2O, charge 0, SMILES [H]O[H]

The same reaction in each source database:
- MetaCyc: iron(III)-[monoglucosyl-enterobactin] complex + H2O => iron(III)-[monoglucosyl-(2,3-dihydroxybenzoylserine)3] complex + H+
- Rhea: Fe(III)-C-5-deoxy-beta-D-glucosyl-enterobactin + H2O = Fe(III)-{di[N-(2,3-dihydroxybenzoyl)-L-seryl]-N-(C-5-[deoxy-beta-D-glucosyl]-2,3-dihydroxybenzoyl)-L-serine} + H(+)

Names: iron(III) salmochelin esterase
EC numbers: 3.1.1.109 (iron(III) salmochelin esterase)
Source identifiers: MetaCyc RXN-20022, Rhea 60392
MetaNetX MNXR171499
